SynGO synapse annotation of Rpl36
Organism: Mus musculus
Type: Gene Ontology causal activity model
Rationale: 14/5/2018 Pim rule: NAS_CPLX_1 rationale: Polyribosomes are present in dendritic spines (PMID:12165474, electron microscopy). RL36 is a generally accepted constituent of the ribosome. No functions of RL36 are known independent from the ribosomal complex. Inference to term 'ribosome (GO:0005840)' part_of 'postsynapse (GO:0098794)' is trivial. C_ref CC: PMID:12165474 (dendritic spine head) P_inf CC: SynGO ID #630 P_inf CC additional: - Bayes et al.(2012), PMID:23071613, TableS1, prep:psd - Distler et al.(2014), PMID:25211037, Table S1, prep:synapse Complex membership: RL36 protein is a fixed member of the 60S ribosomal subunit complex. - Shown in crystal structure (PMID:28138070, see Fig.1, name: el36) - GO annotations to 'structural constituent of ribosome' (ISO and IEA). Experimental description: Briefly adult mouse brains (2-16 months, 20 animals, 10 g wet weight) were homogenized ... p. 915

Annotated activities:
1. activity of Rpl36 [author statement without traceable support: PMID 16452087]
   occurs in: ribosome (part of postsynapse) [PMID 16452087]

Gene products: Rpl36